Reaction: 18-hydroxynorfluorocurarine (MNXM1411770) + H(+) (MNXM1) + NADPH (MNXM738702) = 17,18-epoxy-17-hydroxycur-19-ene (MNXM1411822) + NADP(+) (MNXM5)
Mass and charge balanced.

The same reaction in each source database:
- Rhea: 17,18-epoxy-17-hydroxycur-19-ene + NADP(+) = 18-hydroxynorfluorocurarine + NADPH + H(+)

Names: 18-hydroxynorfluorocurarine reductase
EC numbers: 1.5.1.57 (18-hydroxynorfluorocurarine reductase)
Source identifiers: Rhea 80911
MetaNetX MNXR203249
